4-hydroxyifosfamide
organism not stated, Comparative Toxicogenomics Database, MeSH C039771

Interactions in context:
- CYP2B1 results in increased chemical synthesis of 4-hydroxyifosfamide (PMID 11377651)
